Compound: Polygodial
KEGG compound C09712

[Properties]
Formula: C15H22O2
Exact mass: 234.1620
Mol weight: 234.33

[Classification]
Phytochemical compounds > Terpenoids > Sesquiterpenoids (C15) > Farnesenes

[Cross-references]
CAS: 6754-20-7
PubChem: 11901
KNApSAcK: C00003175
NIKKAJI: J20.540K
